Reaction: H+ + NADPH + 2,3-Pentanedione <-> NADP+ + 3-Hydroxypentan-2-one (SABIO-RK)

Cavia porcellus: L-xylulose reductase (EC 1.1.1.10), DCXR (Q920N9). Source: Molecular characterization of mammalian dicarbonyl/L-xylulose reductase and its localization in kidney (PMID 11882650).
  - 2,3-Pentanedione + NADPH + H+ => 3-Hydroxypentan-2-one + NADP+; tissue liver; recombinant; pH 7, 25 °C; Km(2,3-Pentanedione) 0.00012 M, kcat/Km(2,3-Pentanedione) 1.58e+05 M^-1 s^-1, kcat 19 s^-1
Homo sapiens: L-xylulose reductase (EC 1.1.1.10), DCXR (Q7Z4W1). Source: Molecular characterization of mammalian dicarbonyl/L-xylulose reductase and its localization in kidney (PMID 11882650).
  - H+ + 2,3-Pentanedione + NADPH => 3-Hydroxypentan-2-one + NADP+; tissue kidney; recombinant; pH 7, 25 °C; kcat 2.5 s^-1, Km(2,3-Pentanedione) 2.8e-05 M, kcat/Km(2,3-Pentanedione) 8.9e+04 M^-1 s^-1
Mesocricetus auratus: L-xylulose reductase (EC 1.1.1.10), DCXR (Q91XV4). Source: Molecular characterization of mammalian dicarbonyl/L-xylulose reductase and its localization in kidney (PMID 11882650).
  - 2,3-Pentanedione + H+ + NADPH => 3-Hydroxypentan-2-one + NADP+; tissue liver; recombinant; pH 7, 25 °C; kcat 26 s^-1, Km(2,3-Pentanedione) 6.3e-05 M, kcat/Km(2,3-Pentanedione) 4.13e+05 M^-1 s^-1
Mus musculus: L-xylulose reductase (EC 1.1.1.10), Dcxr (Q91X52). Source: Molecular characterization of mammalian dicarbonyl/L-xylulose reductase and its localization in kidney (PMID 11882650).
  - NADPH + H+ + 2,3-Pentanedione => 3-Hydroxypentan-2-one + NADP+; tissue kidney; recombinant; pH 7, 25 °C; Km(2,3-Pentanedione) 0.00032 M, kcat/Km(2,3-Pentanedione) 9.4e+04 M^-1 s^-1, kcat 30 s^-1
Mus musculus: 3alpha-hydroxysteroid dehydrogenase (B-specific) (EC 1.1.1.50). Source: Purification and characterization of NADP+-dependent 3 alpha-hydroxysteroid dehydrogenase from mouse liver cytosol (PMID 3170514).
  - 2,3-Pentanedione + H+ + NADPH => 3-Hydroxypentan-2-one + NADP+; tissue liver; rate law Michaelis-Menten; pH 7, 25 °C; Km(2,3-Pentanedione) 0.00043 M, concentration(NADPH) 7.5e-05 M, Vmax/Km(2,3-Pentanedione) 0.06317 katal M^-1 g^-1, Vmax 2.717e-05 mol s^-1 g^-1
Rattus norvegicus: L-xylulose reductase (EC 1.1.1.10), Dcxr (Q920P0). Source: Molecular characterization of mammalian dicarbonyl/L-xylulose reductase and its localization in kidney (PMID 11882650).
  - 2,3-Pentanedione + NADPH + H+ => NADP+ + 3-Hydroxypentan-2-one; tissue kidney; recombinant; pH 7, 25 °C; Km(2,3-Pentanedione) 0.00032 M, kcat 26 s^-1, kcat/Km(2,3-Pentanedione) 8.1e+04 M^-1 s^-1